Automatic matches of the figure's words to Homo sapiens gene names (unchecked): HMGCR, MVK, MVD, FDPS

Caption: Upstream Pathway of Triterpenoid Synthesis in C. paliurus. Solid lines indicate pathways where differential genes have been identified in the transcriptome analysis, while dotted lines represent pathways without identified differential genes. The colored blocks next to each enzyme represent the FPKM (Fragments Per Kilobase of transcript per Million mapped reads) values of the corresponding genes, with expression levels shown from August to November. The color gradient moves from blue (lower expression) to red (higher expression), illustrating the dynamic expression of genes involved in the triterpenoid biosynthesis pathway. Gene name abbreviation: acetyl-CoA acyltransferase (ACAT), 3-hydroxy-3-methylglutaryl-CoA synthetase (HMGS), 3-hydroxy-3-methylglutaryl-CoA reductase (HMGR), mevalonate kinase (MVK), phosphomevalonate kinase (MVAK2), 5-pyrophosphate mevalonate decarboxylase (MVD), 1-deoxyd-xylulose-5-phosphate synthetase (DXS), 1-deoxyd-xylose-5-phosphate reduction isomerase (DXR), 2-C-methyl-D-erythritol 2, 4-diphosphocytidyl-2-C-methyl-D-erythritol kinase (ISPE), 4-cyclodiphosphate synthase (ISPF), (E)-4-hydroxy-3-methylbut-2-enyl-diphosphate synthase (ISPG), 4-hydroxy-3-methylbut-2-en-1-yl diphosphate reductase (ISPH), isopentenyl pyrophosphate isomerase (IDI), farnesyl diphosphate synthase (FDPS), (2Z,6Z)-farnesyl diphosphate synthase (ZFPS), squalene synthase 1 (SQS1), squalene synthase 2 (SQS2)
Paper: Combined metabolomic and transcriptomic analysis reveals the key genes for triterpenoid biosynthesis in Cyclocarya paliurus. Duo Chen, et al. BMC Genomics. 2024;25(NA). PMC11654178, F4
Pathway figure: Upstream Pathway of Triterpenoid Synthesis in C
